AMPH (amphiphysin)
Signalling relations curated in SPIKE. Organism: Homo sapiens.

Interacts with: DNM2 [PMID 15834155]; DNM1 [PMID 9148966]; VTN (IP) [PMID 16189514]; SH3GL3 (IP) [PMID 16713569]; HGS (IP) [PMID 16713569]; SYNJ1 [PMID 10542231]; CDK5R1 (IP) [PMID 16189514]